Pathway figure: Notch receptor and pathway
Paper: Notch-EGFR/HER2 Bidirectional Crosstalk in Breast Cancer. Andrew T. Baker, et al. Front Oncol. 2014;4:360. PMC4264417, F2
Possible Homo sapiens genes, matched automatically to the figure's text: EGF, DLL1, NOTCH4, NOTCH1, NOTCH3, NOTCH2, MAML1, HEY1, ACE

Caption: The Notch receptor and pathway. (A) The Notch receptor is composed of several domains that can be divided between the extracellular domain (NECD) and the transmembrane and intracellular domain (NTMICD). The NECD begins at the N-terminus (NH3) end of the Notch receptor and contains ligand binding epidermal growth factor-like (EGF) repeats and the negative regulatory region (NRR). Fringe proteins target the EGF repeats for glycosylation, which can augment their ligand binding ability to the Notch receptor. The NRR is composed of Lin12-Notch repeats (L) and the heterodimerization domain (HD), which aid in maintaining a closed conformation of the Notch receptor until ligand binding. The NTMICD contains: the transmembrane domain (T, TMB), the RBP-Jκ associating module (R) or RAM domain, one of two nuclear localization signals (N), the ankyrin domain, a second nuclear localization signal, the cysteine response region (NCR), the transactivating domain (TAD), and a proline/glutamic acid/serine/threonine-rich motif (PEST) at the C-terminal (COOH) end of the Notch receptor. Ligand bound Notch is cleaved at a series of scissile sites (S1, 2, 3, 4), which are represented just outside of (S1) and inside the transmembrane domain (S2, 3, 4) (TMB enlargement). Furin-like convertase cleaves immature Notch at S1 to create the mature, heterodimeric Notch receptor, which is stabilized by a non-covalently bound calcium ion (Ca). The RAM domain facilitates core binding factor-1 (CBF-1) binding, the ankyrin domain binds mammal-like mastermind-1 (MAML-1) and p300 (p300), which are necessary components of the Notch transcriptional activating complex. The PEST domain is responsible for degradation of the Notch intracellular domain (NICD). (B). There are four Notch receptor paralogs, each similar in overall composition but with slight structural differences that facilitate their diverse attributes. From top to bottom are Notch-1, -2, -3, and -4. Notch-1 is the most studied Notch receptor containing all of the above mentioned domains with 36 EGF-like repeats. Notch-2 is similar to Notch-1 except for differences in its EGF-like repeats as well as the ability of Notch-2 to bind to Jagged-1 upon fringe modification (). Notch-3 has a slightly truncated EGF-like domain with 34 repeats and lacks a transactivating domain. Notch-4 is the smallest of the Notch receptor paralogs with 29 EGF-like repeats, a shorter NICD due to a lack of a transactivating domain and cysteine response region, as well as the addition of a PDZ-Domain [Post-synaptic Density Protein (PSD)-95] (PDZ) that plays a critical role in proper neuronal development (). (C) The Notch pathway is activated by a Notch-ligand (jagged-1, -2, DLL-1, 3, 4) expressed on a signal sending cell binding to a Notch receptor (Notch 1, 2, 3, 4) on a signal receiving cell. Ligand bound Notch undergoes a series of cleavages, first by a disintigrin and metalloproteinase/tumor necrosis factor alpha converting enzyme (ADAM/TACE) at the S2 cleavage site to form the Notch extracellular truncation (NEXT) fragment. The NEXT fragment is targeted by the γ-Secretase complex for cleavage. The γ-secretase complex is composed of nicastrin, anterior PHarynx-defective 1 (APH-1), presenilin ENhancer 2 (PEN-2), and the active component of the complex, presenilin-1. γ-Secretase is inhibited by γ-secretase inhibitors (GSIs), which prevent Notch cleavage and transcriptional activation. Proper cleavage of the Notch receptor releases NICD, allowing NICD to travel to and enter the nucleus where NICD binds to promoter bound CBF-1, allowing CBF-1 to release negative co-regulators (NCoR) and recruit transcriptional co-activators. NICD-mediated transcription cannot occur without the recruitment of mammalian mastermind-like-1 (MAML-1) and the histone acetyltransferase, p300, to unwind the compressed DNA allowing transcription of the Notch targeted genes. Notch activates the transcription of canonical target genes such as: hairy enhancer of split-1 (HES-1), hairy/enhancer of split with an YRPW motif-1 (HEY-1), and non-canonical Notch target genes such as survivin.
